L-histidine biosynthesis in Sinorhizobium medicae (strain WSM419) (Ensifer medicae)

Class: Amino-acid biosynthesis

Sub-pathway: L-histidine from 5-phospho-alpha-D-ribose 1-diphosphate
Step 1 of 9: ATP phosphoribosyltransferase, gene hisG (Smed_0405), UniProt A6U6I2, EC 2.4.2.17
  1-(5-phospho-beta-D-ribosyl)-ATP + diphosphate = 5-phospho-alpha-D-ribose 1-diphosphate + ATP [RHEA:18473]
  Location: Cytoplasm
  Evidence for the pathway: by sequence model
Step 1 of 9: ATP phosphoribosyltransferase regulatory subunit, gene hisZ (Smed_0404), UniProt A6U6I1
  Location: Cytoplasm
  Function: Required for the first step of histidine biosynthesis. May allow the feedback regulation of ATP phosphoribosyltransferase activity by histidine.
  Evidence for the pathway: by sequence model
Step 2 of 9: Phosphoribosyl-ATP pyrophosphatase, gene hisE (Smed_3258), UniProt A6UEK2, EC 3.6.1.31
  1-(5-phospho-beta-D-ribosyl)-ATP + H2O = 1-(5-phospho-beta-D-ribosyl)-5'-AMP + diphosphate + H(+) [RHEA:22828]
  Location: Cytoplasm
  Evidence for the pathway: by sequence model
Step 3 of 9: Phosphoribosyl-AMP cyclohydrolase, gene hisI (Smed_1048), UniProt A6U8C1, EC 3.5.4.19
  1-(5-phospho-beta-D-ribosyl)-5'-AMP + H2O = 1-(5-phospho-beta-D-ribosyl)-5-[(5-phospho-beta-D-ribosylamino)methylideneamino]imidazole-4-carboxamide [RHEA:20049]
  Cofactors: Mg(2+), Zn(2+)
  Location: Cytoplasm
  Function: Catalyzes the hydrolysis of the adenine ring of phosphoribosyl-AMP.
  Evidence for the pathway: by sequence model
Step 4 of 9: 1-(5-phosphoribosyl)-5-[(5-phosphoribosylamino)methylideneamino] imidazole-4-carboxamide isomerase, gene hisA (Smed_3260), UniProt A6UEK4, EC 5.3.1.16
  1-(5-phospho-beta-D-ribosyl)-5-[(5-phospho-beta-D-ribosylamino)methylideneamino]imidazole-4-carboxamide = 5-[(5-phospho-1-deoxy-D-ribulos-1-ylimino)methylamino]-1-(5-phospho-beta-D-ribosyl)imidazole-4-carboxamide [RHEA:15469]
  Location: Cytoplasm
  Evidence for the pathway: by sequence model
Step 5 of 9: Imidazole glycerol phosphate synthase subunit HisF, gene hisF (Smed_3259), UniProt A6UEK3, EC 4.3.2.10
  5-[(5-phospho-1-deoxy-D-ribulos-1-ylimino)methylamino]-1-(5-phospho-beta-D-ribosyl)imidazole-4-carboxamide + L-glutamine = D-erythro-1-(imidazol-4-yl)glycerol 3-phosphate + 5-amino-1-(5-phospho-beta-D-ribosyl)imidazole-4-carboxamide + L-glutamate + H(+) [RHEA:24793]
  Location: Cytoplasm
  Evidence for the pathway: by sequence model
Step 6 of 9: Imidazoleglycerol-phosphate dehydratase, gene hisB (Smed_3263), UniProt A6UEK7, EC 4.2.1.19
  D-erythro-1-(imidazol-4-yl)glycerol 3-phosphate = 3-(imidazol-4-yl)-2-oxopropyl phosphate + H2O [RHEA:11040]
  Location: Cytoplasm
  Evidence for the pathway: by sequence model
